RmgR regulon
Bacillus clausii KSM-K16, RegPrecise 3

Biological process: Rhamnogalacturonides utilization
Regulator family: AraC
Regulator locus tag: ABC1143
Regulog: RmgR - Bacillales
Regulator type: Transcription factor
Regulation mode: activator
Size: 11 genes in 1 operons
Method: comparative genomics reconstruction; positions are relative to the first gene's start codon

Regulated operons:
- ytcQ-yteP-ytcP-ABC1147-xylB-rhiN2-yteS-ABC1151-yteT-uxaA-uxaB. Site: TCATTT-(13)-gCAaaT at -174 (score 5.3). Genes: ytcQ (ABC1144): Predicted unsaturated rhamnogalacturonyl ABC transporter, substrate-binding component; yteP (ABC1145): Predicted unsaturated rhamnogalacturonyl ABC transporter, permease component 1; ytcP (ABC1146): Predicted unsaturated rhamnogalacturonyl ABC transporter, permease component 2; ABC1147: Putative hydrolase; xylB (ABC1148): Beta-xylosidase (EC 3.2.1.37); rhiN2 (ABC1149): Rhamnogalacturonyl hydrolase (EC 3.2.1.172); yteS (ABC1150): putative lipoprotein required for rhamnogalaturonan degradation; ABC1151: Hypothetical protein; yteT (ABC1152): Putative dehydrogenase of rhamnogalaturonan degradation; uxaA (ABC1153): Altronate hydrolase (EC 4.2.1.7); uxaB (ABC1154): Altronate oxidoreductase (EC 1.1.1.58).
